Reaction: 1-9-hexadecenoyl-2-9-octadecenoyl-sn-glycerol-3-phosphate + ethanolamine = Phosphatidylethanolamine(16:1(9Z)/18:1(9Z)) + H2O
Not balanced or not checked.
Compounds:
- 1-9-hexadecenoyl-2-9-octadecenoyl-sn-glycerol-3-phosphate (MNXM1093536; biggM:pa1619Z1819Z)
- ethanolamine (MNXM218; chebi:57603), C2H8NO, charge 1, SMILES [NH3+]CCO
- Phosphatidylethanolamine(16:1(9Z)/18:1(9Z)) (MNXM1093858; biggM:pe1619Z1819Z)
- H2O (WATER; mnx:WATER), H2O, charge 0, SMILES [H]O[H]

The same reaction in each source database:
- BiGG: Ethanolamine + H+ + 1-9-hexadecenoyl-2-9-octadecenoyl-sn-glycerol-3-phosphate = H2O H2O + Phosphatidylethanolamine(16:1(9Z)/18:1(9Z))

Names: Phospholipase D (16:1(9Z)/18:1(9Z)) (phosphatidylethanolamine)

Source identifiers: BiGG PLDPE_HDE_OLE_c
MetaNetX MNXR162210
